Extrinsic and intrinsic apoptotic pathways
MOMP, cell suicide as a BCL-2 family business. Halime Kalkavan, et al. Cell Death Differ. 2018 Jan;25(1):46-55. PMC5729535, F1

The extrinsic and intrinsic apoptotic pathways. The extrinsic pathway is initiated by engagement of DRs via their respective ligands TNF, FASL/CD95L, or TRAIL. Together with the adaptor FAS-associated death-domain (FADD) protein and the initiator procaspase-8 (or -10) they form the death-inducing signaling complex (DISC). This assembly enables the dimerization and autoactivation of the initiator caspases, which in turn cleave and activate the executioner caspase-3 and -7, ultimately leading to apoptosis unless they are inhibited by XIAP. The intrinsic pathway can be engaged by diverse intracellular stresses that modulate BCL-2 family protein interactions that control the activation of the BCL-2 effector proteins BAX and BAK. Once activated, BAX and BAK cause MOMP, leading to the release of proapoptotic IMS proteins. Cytochrome c (Cyt c) engages APAF1 and induces its oligomerization, leading to apoptosome formation that recruits and activates the initiator procaspase-9. Active caspase-9 cleaves and activates the executioner caspase-3 and -7. Simultaneously with Cyt c, Smac is released from the IMS and inhibits XIAP. The extrinsic and intrinsic pathways are linked; caspase-8 can cleave the BH3-only protein BH3-interacting domain death agonist (Bid), leading to its active, truncated form tBid, which in turn activates BAX/BAK. Numbers in circles indicate the respective pro- and active caspase; interrupted circles represent active caspases

Possible Homo sapiens genes, matched automatically to the figure's text: FADD, BID, BAX, APAF1, XIAP
Possible Mus musculus genes, matched automatically to the figure's text: Fasl, Fadd, Bid, Bax, Apaf1, Xiap
